CABLES1 (Cdk5 and Abl enzyme substrate 1)
Homo sapiens, PhosphoSitePlus regulatory sites

Protein type: Adaptor/scaffold
UniProt: Q8TDN4

Modified sites with a known effect (2):
- T309 phosphorylation: APLRRCRtLSGSPRP | function: molecular association, regulation; phosphorylation; enzymatic activity, induced | process: carcinogenesis, induced; apoptosis, inhibited; transcription, altered | protein binding: 14-3-3 gamma (induced); CDK2 (disrupted) | note: inhibits phosphorylation of Cdk2 and increases its kinase activity, decreaes p21 and increases phosphorylated Rb protein levels | PMID 25361894
- T415 phosphorylation: AFGARRNtIDSTSSF | function: molecular association, regulation; phosphorylation; enzymatic activity, induced | process: carcinogenesis, induced; apoptosis, inhibited; transcription, altered | protein binding: 14-3-3 gamma (induced); CDK2 (disrupted) | note: inhibits phosphorylation of Cdk2 and increases its kinase activity, decreaes p21 and increases phosphorylated Rb protein levels | PMID 25361894
